High-throughput cluster 154
Organism: Saccharomyces cerevisiae S288C
Source: YHTP2008, clusters from affinity purification and mass spectrometry

Subunits:
- PNG1
- RAD23
- RAD4

Related known complex: Png1p-Rad23p complex; NEF2 complex